Reaction: cleaved DNA = DNA-Cytosines + H2O
Not balanced or not checked.

The same reaction in each source database:
- ModelSEED: H2O + DNA-Cytosines = Cleaved-DNA

Names: T4 deoxyribonuclease II
EC numbers: 3.1.21.8 (T4 deoxyribonuclease II)
Source identifiers: ModelSEED rxn40679
MetaNetX MNXR183610
